RHEA:67852: FMNH2 + O2 = FMN-N(5)-peroxide

Left side:
- FMNH2 [FMNH2(2−)]: CHEBI:57618; formula C17H21N4O9P, charge -2; SMILES Cc1cc2c(cc1C)N(C[C@H](O)[C@H](O)[C@H](O)COP(=O)([O-])[O-])c1[nH]c(=O)[nH]c(=O)c1N2
- O2 [dioxygen]: CHEBI:15379; formula O2, charge 0; SMILES O=O
Right side:
- FMN-N(5)-peroxide [FMN-N5-peroxide(2−)]: CHEBI:176498; formula C17H21N4O11P, charge -2; SMILES Cc1cc2c(cc1C)N(OO)c1c([nH]c(=O)[nH]c1=O)N2C[C@H](O)[C@H](O)[C@H](O)COP(=O)([O-])[O-]
Reaction SMILES (left to right): CC1=C(C)C=C2C(=C1)NC1=C(NC(=O)NC1=O)N2C[C@H](O)[C@H](O)[C@H](O)COP(=O)([O-])[O-].O=O>>CC1=C(C)C=C2C(=C1)N(C[C@H](O)[C@H](O)[C@H](O)COP(=O)([O-])[O-])C1=C(C(=O)NC(=O)N1)N2OO
Status: approved, chemically balanced.
Cross-references: MetaCyc RXN-22443
Comment: RHEA:67852 part of RHEA:12312 RHEA:67852 part of RHEA:31587 RHEA:67852 part of RHEA:31599

Literature: PMID:32066967
